Organism: Homo sapiens

Ligands in cell-cell communication lists:
1. HLA-E (HLA class I histocompatibility antigen, alpha chain E): listed by CellChatDB (via LIANA), CellPhoneDB (via LIANA), Cellinker (via LIANA), LIANA consensus, OmniPath ligrecextra; PMID 9486650, 24223577, 28484462, 15728498

Receptor: KLRC3+KLRD1